Candidate Caenorhabditis elegans genes, from OCR of the figure and alias matching: ceh-22, lin-17, mom-5, sys-1, dsh-2, mig-5, pop-1
Candidate Homo sapiens genes, from OCR of the figure and alias matching: GSK3B, CTNNB1, APC, SYS1, POP1

Caption: Wnt/β-catenin signaling pathways and a strategy for the phenotype-based drug identification using C. elegans mutants. (A) Without signaling (absence of ligand), negative regulators (CKIα, GSK3β, Axin, and APC) phosphorylate β-catenin, and then ubiquitinated and degraded by the proteasome. (B) With signaling (presence of ligand), stabilized β-catenin in cytoplasm is translocated into nucleus and activate the expression of target genes. (C) Genetic pathway for control DTC fate specification (see text for explanation). (D) Wild-type hermaphrodite has two DTCs. lag-2::GFP reporter is strongly expressed in DTCs (see green). (E) Loss of Wnt/β-catenin signaling affects DTC fate specification. (F) Activation of Wnt/β-catenin signaling contributes to extra DTC formation. (G) Strategy for the phenotype-based identification of drugs that either inhibit or activate Wnt/β-catenin signaling using C. elegans mutants.
Paper: Caenorhabditis elegans: A Model System for Anti-Cancer Drug Discovery and Therapeutic Target Identification. Robert A. Kobet, et al. Biomol Ther (Seoul). 2014 Sep;22(5):371-383. PMC4201220, F2
Pathway figure: Wnt/Beta-catenin signaling pathways and a strategy for the phenotype-based drug identification using C
